SETD6 (SET domain containing 6, protein lysine methyltransferase)
Homo sapiens, CollecTRI2

Regulator class: candidate transcription cofactor
Content: signed links from curated resources and from text mining of abstracts (ExTRI2); counts in brackets are statements of an increase or a decrease

Activated targets (2):
- PGR (progesterone receptor): ExTRI2; PMID 24751716
- TFF1 (trefoil factor 1): ExTRI2; PMID 24751716

Repressed targets (3):
- CDKN1A (cyclin dependent kinase inhibitor 1A): ExTRI2; PMID 24751716
- LINC-PINT (long independently transcribed non-coding RNA, p53 induced transcript): ExTRI2; PMID 35694846
- NFE2L2 (NFE2 like bZIP transcription factor 2): ExTRI2 (0 up, 2 down); PMID 26780326

Targets with no sign in the literature, given a positive sign by the database's default rules (5):
- RPS23 (ribosomal protein S23): ExTRI2; PMID 33927350
- TWIST1 (twist family bHLH transcription factor 1): ExTRI2; PMID 35694846
- RELA (RELA proto-oncogene, NF-kB subunit): ExTRI2; PMID 33710605, 29435148
- MRPS23 (mitochondrial ribosomal protein S23): ExTRI2; PMID 33927350
- PAK4 (p21 (RAC1) activated kinase 4): ExTRI2; PMID 26841865, 33710605, 33051544
